Organism: Enterococcus faecalis (strain ATCC 700802 / V583)

Sub-pathway: S-adenosyl-L-methionine from L-methionine
Step 1 of 1: S-adenosylmethionine synthase, gene metK (EF_0784), UniProt Q837P9, EC 2.5.1.6
  L-methionine + ATP + H2O = S-adenosyl-L-methionine + phosphate + diphosphate [RHEA:21080]
  Cofactors: Mg(2+), K(+)
  Location: Cytoplasm
  Function: Catalyzes the formation of S-adenosylmethionine (AdoMet) from methionine and ATP. The overall synthetic reaction is composed of two sequential steps, AdoMet formation and the subsequent tripolyphosphate hydrolysis which occurs prior to release of AdoMet from the enzyme.
  Evidence for the pathway: by sequence model

Pathway: S-adenosyl-L-methionine biosynthesis (amino-acid biosynthesis) in Enterococcus faecalis (strain ATCC 700802 / V583).
